Gastric acid secretion
Signed signalling graph, receptors to effectors. Organism: Homo sapiens.

- diglyceride activates (+) PRKCA; PLCB1
- PRKCA (any of PRKCA, PRKCB, PRKCG) activates (+) EZR ACTB
- EZR ACTB activates (+) Cell shape
- acetylcholine activates (+) CHRM3
- CHRM3 activates (+) GNAQ
- GAST activates (+) CCKBR
- CCKBR activates (+) GNAQ
- GNAQ activates (+) PLCB1
- PLCB1 (any of PLCB1, PLCB2, PLCB3, PLCB4) activates (+) 1D-myo-inositol 1,4,5-trisphosphate
- 1D-myo-inositol 1,4,5-trisphosphate activates (+) ITPR1
- ITPR1 (any of ITPR1, ITPR2, ITPR3) activates (+) calcium atom
- calcium atom activates (+) CALML6
- CALML6 (any of CALML6, CALML5, CALM1, CALM2, CALM3, CALML3) activates (+) MYLK4; CAMK2A
- CAMK2A (any of CAMK2A, CAMK2B, CAMK2D, CAMK2G) activates (+) Neurogenesis
- histamine activates (+) HRH2
- HRH2 activates (+) GNAS
- GNAS activates (+) ADCY1
- SST activates (+) SSTR2
- SSTR2 activates (+) GNAI1
- GNAI1 (any of GNAI1, GNAI2, GNAI3) inhibits (-) ADCY1
- ADCY1 (any of ADCY1, ADCY2, ADCY3, ADCY5, ADCY6, ADCY7, ADCY8, ADCY9, ADCY4) activates (+) 3',5'-cyclic AMP
- 3',5'-cyclic AMP activates (+) KCNQ1; KCNJ1; PRKACA
- PRKACA (any of PRKACA, PRKACB, PRKACG) activates (+) EZR
- EZR activates (+) Cell shape
- KCNJ1 (any of KCNJ1, KCNJ2, KCNJ10, KCNJ15, KCNJ16) activates (+) Potassium transport
- KCNQ1 (any of KCNQ1, KCNE2) activates (+) Potassium transport

Genes (56): ACTB, ADCY1, ADCY2, ADCY3, ADCY4, ADCY5, ADCY6, ADCY7, ADCY8, ADCY9, CALM1, CALM2, CALM3, CALML3, CALML5, CALML6, CAMK2A, CAMK2B, CAMK2D, CAMK2G, CCKBR, CHRM3, EZR, GAST, GNAI1, GNAI2, GNAI3, GNAQ, GNAS, HRH2, ITPR1, ITPR2, ITPR3, KCNE2, KCNJ1, KCNJ10, KCNJ15, KCNJ16, KCNJ2, KCNQ1, MYLK, MYLK2, MYLK3, MYLK4, PLCB1, PLCB2, PLCB3, PLCB4, PRKACA, PRKACB, PRKACG, PRKCA, PRKCB, PRKCG, SST, SSTR2